MIR6739 (Homo sapiens): relations recorded in Comparative Toxicogenomics Database

MIR6739 is affected by sodium arsenite [PMID 29207610].